Category: Neurofibromatosis 1
Organism: Homo sapiens
Source: DisGeNet, disease

Members (28):
1. BRAF, BRCA2, BRIP1, ERCC4, FANCA, FANCB, FANCC, FANCD2, FANCE, FANCF, FANCG, FANCI, FANCL, FANCM, GNAS, KITLG, MAP2K1, MLH1, MSH2, MSH6, NF1, PMS2, POLA1, PTPN11, RAF1, SLX4, SPRED1, UBE2T